SUB1 (SUB1 homolog (S. cerevisiae))
Signalling relations curated in SPIKE. Organism: Homo sapiens.

- Interacts with: HNF4A [PMID 11741883]; CSTF2 (Y2H) [PMID 17145710]; CSNK2A1 [PMID 7809103]